A compound

Properties:
- Sequence: Thr Ala Pro Arg Ser Leu Arg Arg Ser Ser Cys Phe Gly Gly Arg Met Asp Arg Ile Gly Ala Gln Ser Gly Leu Gly Cys Asn Ser Phe Arg Tyr (Disulfide bridge: 11-27)
- Type: Peptide
- Organism: Homo sapiens

Pathways:
- Hormone signaling (map04081)

Classification:
- Bioactive peptides > Cardiovascular peptides > Natriuretic peptide

This compound is Urodilatin.
KEGG compound C16000

Cross-references:
- CAS: 115966-23-9
- PubChem: 47205311
- NIKKAJI: J550.704I
